Protein: NUAK1 (NUAK family kinase 1)
Species: Homo sapiens
Database: PhosphoSitePlus regulatory sites
Protein type: EC 2.7.11.1; KINASE; Kinase, protein; Protein kinase, CAMK; Protein kinase, Ser/Thr (non-receptor)
UniProt: O60285

Modified sites with a known effect (4):
- T211 phosphorylation: QKDKFLQtFCGSPLY | domain Pkinase | function: enzymatic activity, induced | process: cell cycle regulation; cell growth, inhibited; cell growth, altered | PMID 16488889; 19927127; 21317932
- S476 phosphorylation: KKTQQREsGYYSSPE | function: molecular association, regulation | process: cell cycle regulation | protein binding: BRD8 (induced) | PMID 24785407
- S480 phosphorylation: QRESGYYsSPERSES | function: molecular association, regulation | process: cell cycle regulation | protein binding: BRD8 (induced) | PMID 24785407
- S600 phosphorylation: PARQRIRsCVSAENF | function: activity, induced | process: cell motility, altered | PMID 12409306; 15060171
